XMP biosynthesis via de novo pathway in Homo sapiens (Human)

Class: Purine metabolism

Sub-pathway: XMP from IMP
Step 1 of 1: Inosine-5'-monophosphate dehydrogenase 1, gene IMPDH1, UniProt P20839, EC 1.1.1.205
  IMP + NAD(+) + H2O = XMP + NADH + H(+) [RHEA:11708]
  Cofactors: K(+)
  Regulation: Mycophenolic acid (MPA) is a non-competitive inhibitor that prevents formation of the closed enzyme conformation by binding to the same site as the amobile flap. In contrast, mizoribine monophosphate (MZP) is a competitive inhibitor that induces the closed conformation. MPA is a potent inhibitor of mammalian IMPDHs but a poor inhibitor of the bacterial enzymes. MZP is a more potent inhibitor of bacterial IMPDH. Subject to product inhibition by XMP and NADH. Also inhibited by ADP.
  Location: Cytoplasm. Nucleus
  Evidence for the pathway: by sequence model
Step 1 of 1: Inosine-5'-monophosphate dehydrogenase 2, gene IMPDH2, UniProt P12268, EC 1.1.1.205
  IMP + NAD(+) + H2O = XMP + NADH + H(+) [RHEA:11708] PMID:7763314, PMID:7903306
  Cofactors: K(+)
  Regulation: Mycophenolic acid (MPA) is a non-competitive inhibitor that prevents formation of the closed enzyme conformation by binding to the same site as the amobile flap. In contrast, mizoribine monophosphate (MZP) is a competitive inhibitor that induces the closed conformation. MPA is a potent inhibitor of mammalian IMPDHs but a poor inhibitor of the bacterial enzymes. MZP is a more potent inhibitor of bacterial IMPDH. Subject to product inhibition by XMP and NADH (PubMed:7903306). Also inhibited by ADP.
  Location: Cytoplasm. Nucleus. Cytoplasm, cytosol
  Evidence for the pathway: experimental (PMID:7763314, PMID:7903306)
